Increased, blood potassium concentration
Key event 1098, AOP-Wiki

Level of organisation: Tissue
Organ: blood
Component: object potassium atom (CHEBI:26216), action increased
Upstream events: Occurrence, renal proximal tubular necrosis; Increased Muscarinic Acetylcholine Receptors
Downstream events: Occurrence, cardiac arrhythmia; Disruption, action potential generation

Part of:
- Organic anion transporter (OAT1) inhibition leading to renal failure and mortality (AOP 138, as key event)
- Cyclooxygenase 1 (COX1) inhibition leading to renal failure and mortality (AOP 177, as key event)
- unknown MIE leading to renal failure and mortality (AOP 186, as key event)
- Increased Muscarinic M2 Receptor leading to Arrhythmia (AOP 551, as key event)